PRPF31 (Homo sapiens): relations recorded in Comparative Toxicogenomics Database
Gene-to-gene relations here were derived automatically, often by joining two papers through a shared chemical. They need not mean that one gene acts on the other.

PRPF31 has its expression controlled by FGF2 [PMID 37664457].
PRPF31 is affected by 2,2',4,4'-Tetrabromodiphenyl ether [PMID 31675489]; Arsenic [PMID 25304211]; CGP 52608 [PMID 28238834]; FR900359 [PMID 37730182]; N(alpha)-methyl-L-tryptophan [PMID 31054353]; Yessotoxin [PMID 30679557]; aristolochic acid A [PMID 33212167]; benzo[a]pyrene [PMID 20097212]; caffeine [PMID 35688186]; coumarin [PMID 35688186]; cyclosporin A [PMID 27989131]; ethyl methanesulfonate [PMID 23649840]; ivermectin [PMID 32959892]; methyl methanesulfonate [PMID 23649840]; ribonucleotide; sodium arsenite [PMID 34032870]; torkinib [PMID 30679557]; valproic acid [PMID 29154799].
PRPF31 is in a complex with RORA.